MNXR121031: reaction in the MetaNetX namespace

Reaction: diphosphate + 2-hydroxyisobutanoyl-CoA + AMP = 2-hydroxy-2-methylpropanoate + ATP + CoA
Mass and charge balanced.
Compounds:
- diphosphate (MNXM11; chebi:33019), HO7P2, charge -3, SMILES [H]OP(=O)([O-])OP(=O)([O-])[O-]
- 2-hydroxyisobutanoyl-CoA (MNXM162736; chebi:131780), C25H38N7O18P3S, charge -4, SMILES CC(C)(O)C(=O)SCCNC(=O)CCNC(=O)[C@H](O)C(C)(C)COP(=O)([O-])OP(=O)([O-])OC[C@H]1O[C@@H](N2C=NC3=C2N=CN=C3N)[C@H](O)[C@@H]1OP(=O)([O-])[O-]
- AMP (MNXM728294; chebi:456215), C10H12N5O7P, charge -2, SMILES NC1=NC=NC2=C1N=CN2[C@@H]1O[C@H](COP(=O)([O-])[O-])[C@@H](O)[C@H]1O
- 2-hydroxy-2-methylpropanoate (MNXM35170; chebi:19641), C4H7O3, charge -1, SMILES CC(C)(O)C(=O)[O-]
- ATP (MNXM3; chebi:30616), C10H12N5O13P3, charge -4, SMILES NC1=NC=NC2=C1N=CN2[C@@H]1O[C@H](COP(=O)([O-])OP(=O)([O-])OP(=O)([O-])[O-])[C@@H](O)[C@H]1O
- CoA (MNXM727276; chebi:57287), C21H32N7O16P3S, charge -4, SMILES CC(C)(COP(=O)([O-])OP(=O)([O-])OC[C@H]1O[C@@H](N2C=NC3=C2N=CN=C3N)[C@H](O)[C@@H]1OP(=O)([O-])[O-])[C@@H](O)C(=O)NCCC(=O)NCCS
EC numbers: 6.2.1.M4

The same reaction in each source database:
- MetaCyc RXN-17606: ATP + 2-hydroxy-2-methylpropanoate + coenzyme A => 2-hydroxy-2-methylpropanoyl-CoA + AMP + diphosphate
- ModelSEED rxn40616: ATP + CoA + 2-hydroxy-2-methylpropanoate = PPi + AMP + H+ + 2-hydroxy-2-methylpropanoyl-CoA
